Scheme of starvation regulation of STL1 related to capsule formation and mammalian virulence
Transcriptional Profiling of Patient Isolates Identifies a Novel TOR/Starvation Regulatory Pathway in Cryptococcal Virulence. Yoon-Dong Park, et al. mBio. 2018 Nov-Dec;9(6):e02353-18. PMC6299223, F6
